Increase, vascular smooth muscle contraction
Key event 1342, AOP-Wiki

Level of organisation: Molecular
Upstream events: Increase, myosin light chain phosphorylation
Downstream events: Increase, hypertension

Part of:
- Network of SSRIs (selective serotonin reuptake inhibitors) (AOP 214, as key event)
- SSRI (Selective serotonin reuptake inhibitor) to hypertension (AOP 226, as key event)